Pathway figure: Glycyrrhetinic acid induces cytoprotective autophagy via the inositol-requiring enzyme 1Alpha-c-Jun N-terminal kinase cascade in non-small cell lung cancer cells
Paper: Glycyrrhetinic acid induces cytoprotective autophagy via the inositol-requiring enzyme 1α-c-Jun N-terminal kinase cascade in non-small cell lung cancer cells. Zheng-Hai Tang, et al. Oncotarget. 2015 Dec 22;6(41):43911-43926. PMC4791276, F10
Automatic matches of the figure's words to Homo sapiens gene names (unchecked): MAPK9, JUN, MAPK8, MAPK10

Caption: GA activates autophagy in NSCLC A549 and NCI-H1299 cells by activating the IRE1α-JNK/c-jun pathway. Autophagy or JNK inhibition enhances GA-induced proliferative inhibition, apoptosis, and ER stress.
